benazepril
organism not stated, Comparative Toxicogenomics Database, MeSH C044946

Benazepril results in decreased activity of protein:
- ACE (PMID 15315341)

Interactions in context:
- benazepril inhibits the reaction [Streptozocin results in increased expression of EDN1 mRNA] (PMID 15015294)
- benazepril inhibits the reaction [Streptozocin results in increased expression of EDNRA mRNA] (PMID 15015294)
- MTHFR gene polymorphism affects the susceptibility to benazepril (PMID 15226090)
